lysophospholipase (EC 3.1.1.5): catalytic mechanism

Escherichia coli thioesterase I (TAP) is a multifunctional enzyme possessing the activities of thioesterase, esterase, arylesterase, protease and lysophospholipase. This enzyme is also known as protease I and lysophospholipase L1, and is responsible for the degradation of thioester, amide and ester bonds. In particular, TAP catalyses the hydrolytic cleavage/deacylation of fatty acyl-CoA thioesters from fatty acyl-acyl carrier proteins, especially those with long acyl groups. TAP has stereoselectivity for amino acid derivative substrates, and hence is useful for the kinetic resolution of racemic mixtures of industrial chemicals.
Reference protein: Thioesterase 1/protease 1/lysophospholipase L1, tesA (P0ADA1) of Escherichia coli (strain K12)
Reaction: water (CHEBI:15377) + 1-O-acyl-sn-glycero-3-phosphocholine (CHEBI:58168) => choline alfoscerate (CHEBI:16870) + carboxylic acid (CHEBI:33575)

Catalytic residues:
- Ser36 (Ser10 in PDB 1j00 chain A, CATH 3.40.50.1110): covalently attached, electrostatic stabiliser, nucleofuge, nucleophile, proton acceptor, proton donor
- Asn99 (Asn73 in PDB 1j00 chain A, CATH 3.40.50.1110): electrostatic stabiliser
- Gly70 (Gly44 in PDB 1j00 chain A, CATH 3.40.50.1110), main-N: electrostatic stabiliser
- Asp180 (Asp154 in PDB 1j00 chain A, CATH 3.40.50.1110): electrostatic stabiliser, increase basicity
- His183 (His157 in PDB 1j00 chain A, CATH 3.40.50.1110): electrostatic stabiliser, proton acceptor, proton donor

Mechanism proposal 1 (rating 3 of 3): The catalytic triad (Ser 10 - Asp 154 - His 157) and the oxyanion hole (Ser 10 - Gly 44 - Asn 73) are involved in the deacylation catalytic mechanism. The His 157 imidazole ring becomes deprotonated, and its Ne2 lone pair becomes available for hydrogen bonding to the Ser 10 hydroxyl. Asp 154 is positioned close to the entrance of the substrate tunnel and the O-delta-2 atom attracts the proton of N-delta-1-His 157. This draws the His backwards to provide a larger space during substrate binding. Ser 10 OH acts as a nucleophile towards the carbonyl C of the ester substrate, forming an oxyanion intermediate. The oxyanion is stabilised by the oxyanion hole, formed from Ser 10, Gly 44 and Asn 73. The amide protons of ser 10 and Gly 44 acts as proton donors, stabilising the tetrahedral adduct. The thioester bond is cleaved, resulting in product formation and release.
Step 1. His157 acts as a general base activating the Ser10 hydroxyl group for nucleophilic attack on the carbonyl carbon of the ester bond. The third component of this catalytic triad- Asp154 acts to increase the basicity of the histidine. The oxyanion intermediate formed is stabilized by the amide group of Gly44 and the side chain of Asn73.
Step 2. The tetrahedral intermediate collapses and choline alfoscerate is eliminated.
Step 3. His157 activates water for nucleophilic attack and another oxyanion intermediate is formed.
Step 4. The tetrahedral intermediate collapses and Ser10 is eliminated.
Chemical components: bimolecular nucleophilic addition, intermediate terminated, overall product formed, native state of enzyme regenerated, unimolecular elimination by the conjugate base, overall reactant used, intermediate formation, proton transfer
References: Crystal Structure of Escherichia coli Thioesterase I/Protease I/Lysophospholipase L1: Consensus Sequence Blocks Constitute the Catalytic Center of SGNH-hydrolases through a Conserved Hydrogen Bond Network (PMID:12842470); The effect of therapeutically induced weight gain on plasma leptin levels in patients with anorexia nervosa (PMID:12842170); Functional role of catalytic triad and oxyanion hole-forming residues on enzyme activity ofEscherichia colithioesterase I/protease I/phospholipase L1 (PMID:16515533)
